KIR2DL2/L3/S2+ CD8+ T cell cluster analysis of the protein-protein interaction (PPI) network with STRING database
KIR+ CD8+ T Lymphocytes in Cancer Immunosurveillance and Patient Survival: Gene Expression Profiling. Lourdes Gimeno, et al. Cancers (Basel). 2020 Oct;12(10):2991. PMC7650600, F8

KIR2DL2/L3/S2+ CD8+ T cell cluster analysis of the protein-protein interaction (PPI) network with STRING database. Hub nodes from differentially expressed genes were identified using Cytoscape software and then represented using STRING to perform the functional and enrichment analysis of these pathways. The PPI network shows up-expressed genes for modules GO-0019221 cytokine-mediated signaling pathway (red) and HSA-2219528 PI3K/AKT Signaling in Cancer (blue); and down-expressed genes for modules GO:0006413 translational initiation (blue), GO-0006614 SRP-dependent cotranslational protein targeting to membrane (red), GO:0040029 regulation of gene expression, epigenetic (purple), and HSA-1296072 voltage gated potassium channels (green). Briefly, the parameters used in STRING were as follows: text mining, experiments, databases, co-expression, neighborhood, gene fusion and co-occurrence were used as active interaction sources. The confidence threshold was set at 0.4. The disconnected transcripts were eliminated.

Candidate Homo sapiens genes, from OCR of the figure and alias matching: KIR2DL2, TAF15, HLA-F, ZBTB16, FBXW4, GTF2H5, ADCY6, HLA-A, HLA-DPB1, IFIT3, NME7, CD58, IRF7, FBXO6, UBE2D3, CCR1, FCGR3A, IFNG, CCL3, NUP214, DNMT3B, CD244, PRF1, SMAD4, CD44, TNFRSF1B, EIF3J, CCR3, ACVR1, RPS24, RPL17, KCNQ1, MAP2K1, TGFBR1, EGFR, RPL7, RUNX3, CDKN1A, RPS27, RDX, KCNC3, WAS, RPL36, FOXO3, CD86, RPL29, RPL35, RPL36A, RPL37, RPS3A
